NCK adaptor protein 2
KEGG ortholog K19862
Symbol: NCK2, GRB4

## Pathways
  ErbB signaling pathway (map04012)
  Axon guidance (map04360)
  Axon regeneration (map04361)
  IgSF CAM signaling (map04517)
  Integrin signaling (map04518)
  T cell receptor signaling pathway (map04660)
  Pathogenic Escherichia coli infection (map05130)

## Genes in model organisms
  Homo sapiens (human): NCK2
  Mus musculus (house mouse): Nck2
  Drosophila melanogaster (fruit fly): dock
  Caenorhabditis elegans (nematode): nck-1
  Rattus norvegicus (rat): Nck2
  Danio rerio (zebrafish): nck2a, nck2b

## Cross-references
  GO: 0005070

## References
  Braverman LE and Quilliam LA. Identification of Grb4/Nckbeta, a src homology 2 and 3 domain-containing adapter protein having similar binding and biological properties to Nck. J Biol Chem 274:5542-9 (1999) doi:10.1074/jbc.274.9.5542
  Latreille M and Larose L. Nck in a complex containing the catalytic subunit of protein phosphatase 1 regulates eukaryotic initiation factor 2alpha signaling and cell survival to endoplasmic reticulum stress. J Biol Chem 281:26633-44 (2006) doi:10.1074/jbc.M513556200
  Lettau M et al. The adapter protein Nck: role of individual SH3 and SH2 binding modules for protein interactions in T lymphocytes. Protein Sci 19:658-69 (2010) doi:10.1002/pro.334
